MNXR204622: reaction in the MetaNetX namespace

Reaction: D-glucuronate (MNXM1105765) + 6-O-Desmethyldonepezil (MNXM1365466) + H(+) (MNXM1) = Donepezil Metabolite M11 (MNXM1560597) + H2O (WATER)
Mass and charge balanced.
Compounds:
- D-glucuronate (MNXM1105765; chebi:58720), C6H9O7, charge -1, SMILES O=C([O-])[C@H]1OC(O)[C@H](O)[C@@H](O)[C@@H]1O
- 6-O-Desmethyldonepezil (MNXM1365466; chebi:185875), C23H27NO3, charge 0, SMILES COC1=CC2=C(C=C1O)C(=O)C(CC1CCN(CC3=CC=CC=C3)CC1)C2
- H(+) (MNXM1; mnx:PROTON), H, charge 1, SMILES [H+]
- Donepezil Metabolite M11 (MNXM1560597; vmhM:dnpz_m11), C29H35NO9, charge 0, SMILES COC1=C(O[C@@H]2O[C@H](C(=O)O)[C@@H](O)[C@H](O)[C@H]2O)C=C2C(=O)C(CC3CCN(CC4=CC=CC=C4)CC3)CC2=C1
- H2O (WATER; mnx:WATER), H2O, charge 0, SMILES [H]O[H]

The same reaction in each source database:
- VMH DNPZ_M11_GLCAASE: Water + Donepezil Metabolite M11 => D-glucuronate + 6-O-Desmethyldonepezil
- VMH DNPZ_M11_GLCAASEe: Water + Donepezil Metabolite M11 => D-glucuronate + 6-O-Desmethyldonepezil
- VMH DNPZ_M11_GLCAASEepp: Water + Donepezil Metabolite M11 => D-glucuronate + 6-O-Desmethyldonepezil
